Causal activity model. Organism: Homo sapiens.

1. acetylcholine-gated monoatomic cation-selective channel activity, enabled by CHRNA7 [direct assay: PMID 8145738]
   calcium(2+) => calcium(2+) (located in cytosol) [PMID 8145738]
   occurs in: postsynaptic membrane [PMID 21718690]
   part of: chemical synaptic transmission [PMID 8145738]
   small-molecule activator (+): nicotine

Gene products: CHRNA7

Model: CHRNA7 homopentameric ligand-gated cation channel activated by Nicotine (Human).